Regulator: CDC6 (cell division cycle 6)
Species: Homo sapiens
Database: CollecTRI2
Regulator class: candidate transcription cofactor
Content: signed links from curated resources and from text mining of abstracts (ExTRI2); counts in brackets are statements of an increase or a decrease

Activated targets (14):
- MMP9 (matrix metallopeptidase 9): ExTRI2; PMID 33991762
- ESPL1 (extra spindle pole bodies like 1, separase): ExTRI2; PMID 21041660
- MCM2 (minichromosome maintenance complex component 2): ExTRI2; PMID 15377661
- TP53 (tumor protein p53): ExTRI2; PMID 18259842
- AKT1 (AKT serine/threonine kinase 1): ExTRI2; PMID 37501932
- CDK4 (cyclin dependent kinase 4): ExTRI2; PMID 19106611
- CDK2 (cyclin dependent kinase 2): ExTRI2 (2 up, 0 down); PMID 21088490, 18356301
- CHEK1 (checkpoint kinase 1): ExTRI2; PMID 19812034
- MMP2 (matrix metallopeptidase 2): ExTRI2; PMID 33991762
- CDH2 (cadherin 2): ExTRI2 (2 up, 0 down); PMID 33991762, 31972053
- ATM (ATM serine/threonine kinase): ExTRI2; PMID 24530529
- VIM (vimentin): ExTRI2 (2 up, 0 down); PMID 33991762, 31972053
- CCNE1 (cyclin E1): ExTRI2; PMID 27458800
- CCND1 (cyclin D1): ExTRI2 (2 up, 0 down); PMID 19106611, 31100539

Repressed targets (11):
- MYC (MYC proto-oncogene, bHLH transcription factor): ExTRI2; PMID 10899308, 16809765
- SASS6 (SAS-6 centriolar assembly protein): ExTRI2; PMID 28447620
- CDKN1A (cyclin dependent kinase inhibitor 1A): ExTRI2 (0 up, 2 down); PMID 36791496, 31100539
- ATR (ATR checkpoint kinase): ExTRI2; PMID 37833632
- BCL2 (BCL2 apoptosis regulator): ExTRI2 (1 up, 1 down); PMID 18259842, 37833632
- CCNA2 (cyclin A2): ExTRI2 (1 up, 2 down); PMID 31100539, 33020506, 16707497
- BAX (BCL2 associated X, apoptosis regulator): ExTRI2 (0 up, 2 down); PMID 18259842, 37833632
- CASP3 (caspase 3): ExTRI2; PMID 16801388
- CDKN2A (cyclin dependent kinase inhibitor 2A): ExTRI2 (0 up, 9 down); PMID 37833632, 16572177, 19462008, 28703201, 28074012, 16855387, 18048387
- CDK1 (cyclin dependent kinase 1): ExTRI2 (0 up, 3 down); PMID 27611665, 21041660
- CDH1 (cadherin 1): ExTRI2 (0 up, 11 down); PMID 22201124, 27834356, 37833632, 32024941, 33991762, 31972053

Targets with no sign in the literature, given a positive sign by the database's default rules (5):
- CDC20 (cell division cycle 20): ExTRI2; PMID 17130241
- ORC1 (origin recognition complex subunit 1): ExTRI2; PMID 33761311
- MMP28 (matrix metallopeptidase 28): ExTRI2; PMID 34408436
- PIK3CA (phosphatidylinositol-4,5-bisphosphate 3-kinase catalytic subunit alpha): ExTRI2; PMID 10464337
- HBB (hemoglobin subunit beta): ExTRI2; PMID 22523071
